Organism: Hydrogenovibrio crunogenus (strain DSM 25203 / XCL-2) (Thiomicrospira crunogena)

Member: 7-cyano-7-deazaguanine synthase, gene queC (Tcr_0901), UniProt Q31H76, EC 6.3.4.20
  7-carboxy-7-carbaguanine + NH4(+) + 2 ATP => 7-cyano-7-carbaguanine + 2 AMP + 2 diphosphate + 2 H(+) [RHEA:27982]
  7-carboxy-7-carbaguanine + ATP + H(+) => 7-carboxyadenylyl-7-carbaguanine + diphosphate [RHEA:85175]
  7-carboxyadenylyl-7-carbaguanine + NH4(+) => 7-amido-7-carbaguanine + AMP + 2 H(+) [RHEA:85179]
  7-amido-7-carbaguanine + ATP => 7-iminomethyladenylyl-7-carbaguanine + diphosphate [RHEA:85183]
  7-iminomethyladenylyl-7-carbaguanine => 7-cyano-7-carbaguanine + AMP + H(+) [RHEA:85187]
  Cofactors: Zn(2+)
  Evidence for the pathway: by sequence model

Pathway: 7-cyano-7-deazaguanine biosynthesis (purine metabolism) in Hydrogenovibrio crunogenus (strain DSM 25203 / XCL-2) (Thiomicrospira crunogena).
